Organism: Actinobacillus pleuropneumoniae serotype 7 (strain AP76)

Member: Fructose-1,6-bisphosphatase class 1, gene fbp (APP7_1455), UniProt B3H282, EC 3.1.3.11
  beta-D-fructose 1,6-bisphosphate + H2O = beta-D-fructose 6-phosphate + phosphate [RHEA:11064]
  Cofactors: Mg(2+)
  Location: Cytoplasm
  Evidence for the pathway: by sequence model
Member: Phosphoenolpyruvate carboxykinase (ATP), gene pckA (APP7_0859), UniProt B3H1D9, EC 4.1.1.49
  oxaloacetate + ATP = phosphoenolpyruvate + ADP + CO2 [RHEA:18617]
  Cofactors: Mn(2+)
  Location: Cytoplasm
  Evidence for the pathway: by sequence model
Member: Glucose-6-phosphate isomerase, gene pgi (APP7_1195), UniProt B3GY24, EC 5.3.1.9
  alpha-D-glucose 6-phosphate = beta-D-fructose 6-phosphate [RHEA:11816]
  Location: Cytoplasm
  Evidence for the pathway: by sequence model
Member: Triosephosphate isomerase, gene tpiA (APP7_2014), UniProt B3H2Z6, EC 5.3.1.1
  D-glyceraldehyde 3-phosphate = dihydroxyacetone phosphate [RHEA:18585]
  Location: Cytoplasm
  Function: Involved in the gluconeogenesis. Catalyzes stereospecifically the conversion of dihydroxyacetone phosphate (DHAP) to D-glyceraldehyde-3-phosphate (G3P).
  Evidence for the pathway: by sequence model

Pathway: gluconeogenesis (carbohydrate biosynthesis) in Actinobacillus pleuropneumoniae serotype 7 (strain AP76).
